EC 6.7.1.1: 3-amino-2-hydroxy-4-methoxybenzoate diazotase (BRENDA)
MetaCyc pathways: cremeomycin biosynthesis

Protein in Streptomyces lividans: studied in [Waldman 2018]
Natural substrates and products in Streptomyces lividans: ATP + 3-amino-2-hydroxy-4-methoxybenzoate + nitrite -> AMP + diphosphate + cremeomycin + H2O [Waldman 2018]
Substrates and products in Streptomyces lividans: ATP + 3-amino-2-hydroxy-4-methoxybenzoate + nitrite -> AMP + diphosphate + cremeomycin + H2O [Waldman 2018]
Cofactors in Streptomyces lividans: ATP dependent on [Waldman 2018]
Variants in Streptomyces lividans: E352A inactive [Waldman 2018]
Cloning in Streptomyces lividans: expressed in Escherichia coli BL21 and Tuner cells [Waldman 2018]
Purification in Streptomyces lividans: Ni-NTA resin column chromatography [Waldman 2018]
Names used in Streptomyces lividans: creM [Waldman 2018]

Protein in Streptomyces lividans TK64: studied in [Waldman 2018]
Natural substrates and products in Streptomyces lividans TK64: ATP + 3-amino-2-hydroxy-4-methoxybenzoate + nitrite -> AMP + diphosphate + cremeomycin + H2O [Waldman 2018]
Substrates and products in Streptomyces lividans TK64: ATP + 3-amino-2-hydroxy-4-methoxybenzoate + nitrite -> AMP + diphosphate + cremeomycin + H2O [Waldman 2018]

References:
[Waldman 2018] Waldman, A.; Balskus, E. Discovery of a diazo-forming enzyme in cremeomycin biosynthesis (2018), J. Org. Chem., 83, 7539-7546 .